Mechanism of RNA interference (RNAi)
Nano-based delivery of RNAi in cancer therapy. Yong Xin, et al. Mol Cancer. 2017;16:134. PMC5534073, F1

Mechanism of RNA interference (RNAi). A pri-miRNA molecule is processed by an RNAse III enzyme called Drosha and becomes pre-miRNA. Exportin 5 exports the pre-miRNA into the cytoplasm where it is processed by the RNAse III enzyme Dicer and becomes the mature miRNA. After this point, the endogenous pathway is similar to the exogenous pathway, in which synthetic RNAi molecules are inserted into the cell cytoplasm. The double-stranded RNA molecule with 19–23 base pairs is then incorporated into RISC (or miRISC), were the passenger strand is released, and the guide strand mediates the degradation or translation inhibition of its target mRNA

Candidate Homo sapiens genes, from OCR of the figure and alias matching: DROSHA, RAN, DICER1, SCPEP1
